fenofibric acid
Homo sapiens, Comparative Toxicogenomics Database, MeSH C006012

Fenofibric acid results in increased activity of protein:
- CYP2C8, CYP3A4 (PMID 15771232)
- PPARA, PPARG (PMID 15273253)

Fenofibric acid results in increased expression of mRNA:
- CYP2C8, CYP3A4, UGT1A1 (PMID 15771232)
- PPARA (PMID 16680075)

Fenofibric acid binds to protein:
- PPARA, PPARG (PMID 11779144)

Fenofibric acid results in decreased expression of protein:
- ADIPOR1 (PMID 16023994)

Fenofibric acid results in decreased activity of protein:
- AKR1B10 (PMID 18325492)

Fenofibric acid results in decreased activity of protein mutant form:
- AKR1B10 (PMID 18325492)

Fenofibric acid results in increased expression of protein:
- CYP2C8 (PMID 15771232)

Fenofibric acid results in decreased expression of mRNA:
- SERPINE1 (PMID 10364093)

Fenofibric acid results in decreased secretion of protein:
- SERPINE1 (PMID 10364093)

Interactions in context:
- [fenofibric acid binds to PPARA protein] which results in increased expression of AADAC mRNA (PMID 16197558)
- [fenofibric acid binds to PPARA protein] which results in increased expression of ABHD3 mRNA (PMID 16197558)
- [fenofibric acid binds to PPARA protein] which results in increased expression of ACADM mRNA (PMID 16197558)
- [fenofibric acid binds to PPARA protein] which results in increased expression of ACADVL mRNA (PMID 16197558)
- [fenofibric acid binds to PPARA protein] which results in increased expression of ACSL1 mRNA (PMID 16197558)
- AKR1B1 protein results in increased reduction of fenofibric acid (PMID 27599626)
- fenofibric acid inhibits the reaction [AKR1B10 protein results in increased reduction of Daunorubicin] (PMID 19028477)
- fenofibric acid inhibits the reaction [AKR1B10 protein results in increased reduction of Glyceraldehyde] (PMID 19028477)
- AKR1C1 protein results in increased reduction of fenofibric acid (PMID 27599626)
- AKR1C2 protein results in increased reduction of fenofibric acid (PMID 27599626)
- AKR1C3 protein results in increased reduction of fenofibric acid (PMID 27599626)
- [fenofibric acid binds to PPARA protein] which results in increased expression of ANGPTL4 mRNA (PMID 16197558)
- [fenofibric acid binds to PPARA protein] which results in increased expression of AQP3 mRNA (PMID 16197558)
- [fenofibric acid binds to PPARA protein] which results in increased expression of ASCC1 mRNA (PMID 16197558)
- [fenofibric acid binds to PPARA protein] which results in increased expression of CAT mRNA (PMID 16197558)
- CBR1 protein results in increased reduction of fenofibric acid (PMID 27599626)
- [fenofibric acid binds to PPARA protein] which results in increased expression of CEBPA mRNA (PMID 16197558)
- [fenofibric acid binds to PPARA protein] which results in increased expression of CPT1A mRNA (PMID 16197558)
- [fenofibric acid binds to PPARA protein] which results in increased expression of FABP1 mRNA (PMID 16197558)
- [fenofibric acid binds to PPARA protein] which results in increased expression of GNG12 mRNA (PMID 16197558)
- [fenofibric acid binds to PPARA protein] which results in increased expression of HADHA mRNA (PMID 16197558)
- [fenofibric acid binds to PPARA protein] which results in increased expression of HADHB mRNA (PMID 16197558)
- [fenofibric acid binds to PPARA protein] which results in increased expression of HMGCS2 mRNA (PMID 16197558)
- [fenofibric acid binds to PPARA protein] which results in increased expression of HMOX1 mRNA (PMID 16197558)
- [fenofibric acid binds to PPARA protein] which results in increased expression of ID2 mRNA (PMID 16197558)
- [fenofibric acid binds to PPARA protein] which results in increased expression of ISCA1 mRNA (PMID 16197558)
- [fenofibric acid binds to PPARA protein] which results in increased expression of PCK1 mRNA (PMID 16197558)
- [fenofibric acid binds to PPARA protein] which results in increased expression of PDZK1 mRNA (PMID 16197558)
- [fenofibric acid binds to PPARA protein] which results in increased expression of PLIN2 mRNA (PMID 16197558)
- [fenofibric acid binds to PPARA protein] which results in increased expression of SERPINE1 mRNA (PMID 16197558)
- [fenofibric acid binds to PPARA protein] which results in increased expression of SLC16A1 mRNA (PMID 16197558)
- [fenofibric acid binds to PPARA protein] which results in increased expression of SLC25A20 mRNA (PMID 16197558)
- [fenofibric acid binds to PPARA protein] which results in increased expression of TMEM53 mRNA (PMID 16197558)
- [fenofibric acid binds to PPARA protein] which results in increased expression of TXNIP mRNA (PMID 16197558)
- [fenofibric acid binds to PPARA protein] which results in increased expression of VNN1 mRNA (PMID 16197558)
- fenofibric acid results in increased activity of [PPARA protein binds to RXRA protein] (PMID 11779144)
- PPARA protein affects the reaction [fenofibric acid inhibits the reaction [Tetradecanoylphorbol Acetate results in increased expression of SPP1 mRNA]] (PMID 17360982)
- fenofibric acid results in increased activity of [PPARD protein binds to RXRA protein] (PMID 11779144)
- fenofibric acid results in increased activity of [PPARG protein alternative form binds to RXRA protein] (PMID 11779144)
- fenofibric acid inhibits the reaction [SLCO1B1 protein results in increased uptake of estradiol-17 beta-glucuronide] (PMID 16316932)
- fenofibric acid inhibits the reaction [Tetradecanoylphorbol Acetate results in increased expression of SPP1 mRNA] (PMID 17360982)
